16 reactions in ModelSEED biochemistry, ordered through shared intermediates.

1. S-Adenosyl-L-methionine + Cytosine-34-tRNA-Precursors <=> S-Adenosyl-homocysteine + H+ + 5-METHYLCYTOSINE-34-TRNA-PRECURSORS
  tRNA (cytosine34-C5)-methyltransferase, rxn22194; EC 2.1.1.203
2. S-Adenosyl-L-methionine + Cytosine-40-tRNA-Precursors <=> S-Adenosyl-homocysteine + H+ + 5-Methylcytosine-40-tRNA-Precursors
  multisite-specific tRNA:m5C-methyltransferase, rxn22196; EC 2.1.1.202
3. S-Adenosyl-L-methionine + Cytosine-48-tRNAs <=> S-Adenosyl-homocysteine + H+ + 5-Methylcytosine-48-tRNAs
  multisite-specific tRNA:m5C-methyltransferase, rxn22197; EC 2.1.1.202
4. S-Adenosyl-L-methionine + Cytosine-49-tRNAs <=> S-Adenosyl-homocysteine + H+ + 5-Methylcytosine-49-tRNAs
  multisite-specific tRNA:m5C-methyltransferase, rxn22198; EC 2.1.1.202
5. S-Adenosyl-L-methionine + cytidine-32-or-guanosine-34-tRNAs <=> S-Adenosyl-homocysteine + 2-O-MeCyt32-or-2-O-MeGuan-34-tRNAs
  S-adenosyl-L-methionine:tRNA (cytidine32/guanosine34-2'-O)-methyltransferase, rxn22203; EC 2.1.1.205
6. S-Adenosyl-L-methionine + Uridine44-in-tRNA-Ser <=> S-Adenosyl-homocysteine + H+ + 2-O-Methyluridine44-tRNASer
  tRNASer (uridine44-2'-O)-methyltransferase, rxn22828; EC 2.1.1.211
7. S-Adenosyl-L-methionine + Guanine10-in-tRNA <=> S-Adenosyl-homocysteine + H+ + tRNA-Containing-N2-Methylguanine-10
  PabTrm-m2 2G10 enzyme, rxn22829; EC 2.1.1.214
8. S-Adenosyl-L-methionine + Guanine26-in-tRNA <=> S-Adenosyl-homocysteine + H+ + tRNA-Containing-N2-Methylguanine-26
  tRNA (m22G26)dimethyltransferase, rxn22833; EC 2.1.1.216
9. S-Adenosyl-L-methionine + tRNA-Containing-N2-Methylguanine-26 <=> S-Adenosyl-homocysteine + H+ + tRNA-Containing-N2-dimethylguanine-26
  tRNA (m22G26)dimethyltransferase, rxn22834; EC 2.1.1.216
10. S-Adenosyl-L-methionine + carbo-me-ur-34-tRNA <=> S-Adenosyl-homocysteine + 5-2-me-oxy-2-oxo-et-ur-34-tRNA
  Trm9, rxn22924; EC 2.1.1.229
11. S-Adenosyl-L-methionine + tRNA-Adenine-58 <=> S-Adenosyl-homocysteine + tRNA-Containing-N1-MethylAdenine-58
  Gcd10p-Gcd14p, rxn22929; EC 2.1.1.220
12. S-Adenosyl-L-methionine + Pro-tRNA-Cytidine4 <=> S-Adenosyl-homocysteine + H+ + Pro-tRNA-2-O-MeCytidine4
  TRM13, rxn22937; EC 2.1.1.225
13. S-Adenosyl-L-methionine + Cytidine4-tRNAGly-GCC <=> S-Adenosyl-homocysteine + H+ + 2-O-MeCytidine4-tRNAGLY-GCC
  TRM13, rxn22938; EC 2.1.1.225
14. S-Adenosyl-L-methionine + His-tRNA-Adenosine4 <=> S-Adenosyl-homocysteine + H+ + His-tRNA-2-O-MeAdenosine4
  TRM13, rxn22939; EC 2.1.1.225
15. S-Adenosyl-L-methionine + 16S-rRNA-guanine-1207 <=> S-Adenosyl-homocysteine + H+ + tRNA containing 2'-O-methylguanosine
  unnamed reaction, rxn42003; EC 2.1.1.167, 2.1.1.205
16. S-Adenosyl-L-methionine + 16S-rRNA-guanine-1207 <=> S-Adenosyl-homocysteine + H+ + tRNA containing N1-methylguanine
  unnamed reaction, rxn45746; EC 2.1.1.228

The MetaCyc pathway above is tRNA methylation (yeast).
Classes: Nucleic Acid Processing; Macromolecule Modification; Metabolic Clusters